Organism: Homo sapiens

Regulation collected from pathway and interaction resources:
1. CREBBP (Histone lysine acetyltransferase CREBBP) activates [this gene product] [BioGRID, DIP, HINT, SIGNOR; PMID 11259590, 21670263]
2. HDAC1 (Histone deacetylase 1) inhibits [this gene product] [BioGRID, HINT, Wang; PMID 11287616, 15542849]
3. CREBBP+EP300 complex activates [this gene product] [SIGNOR; PMID 9707565]
4. CSNK2A1 (Casein kinase II subunit alpha) activates [this gene product] [HPRD, PhosphoPoint, PhosphoSite, SIGNOR, phosphoELM; PMID 9722526]
5. CSNK2A2 (Casein kinase II subunit alpha') activates [this gene product] [HPRD, PhosphoPoint, PhosphoSite, SIGNOR, phosphoELM; PMID 9722526]
6. FLI1 (Friend leukemia integration 1 transcription factor) inhibits [this gene product] [HPRD, SIGNOR, Wang; PMID 12556498]
7. PRKACA (cAMP-dependent protein kinase catalytic subunit alpha) acts on [this gene product] [HPRD, HPRD-phos, PhosphoPoint, PhosphoSite, iPTMnet, phosphoELM; PMID 9722526]
8. GATA1 (Erythroid transcription factor) induces transcription of [this gene product] [ARACNe-GTEx, ENCODE-proximal, ExTRI, NTNU.Curated, SIGNOR, TFactS, TRRUST, DoRothEA confidence D; PMID 18487511, 20564185, 8195185]
9. GATA2 (Endothelial transcription factor GATA-2) induces transcription of [this gene product] [ENCODE-proximal, SIGNOR; PMID 8195185]
10. MYB (Transcriptional activator Myb) induces transcription of [this gene product] [DoRothEA-A, ExTRI, HTRI, HTRIdb, TRRUST, DoRothEA confidence A; PMID 20686118]
11. MYC (Myc proto-oncogene protein) induces transcription of [this gene product] [DoRothEA-A, ENCODE-distal, HTRI, HTRIdb, RegNetwork, TRED, DoRothEA confidence A; PMID 12695333]
12. Phosphorylation at Thr23 by CSNK2A2 [HPRD, KEA, SIGNOR, phosphoELM; PMID 9722526]; CSNK2A1 [HPRD, KEA, SIGNOR, phosphoELM; PMID 9722526]; PRKACA [HPRD, KEA, phosphoELM; PMID 9722526]
13. Acetylation at Lys288 by CREBBP [SIGNOR; PMID 11259590]
14. Binding partners, no direction known: GTF2H1 [DIP, Lit-BM-17; PMID 21670263]; UBA52 [DIP, HINT; PMID 24139988]; UBC [DIP, HINT, Lit-BM-17, SPIKE; PMID 24139988, 16579989]

Intercellular roles and location: intracellular

Target: KLF1
Identifier: Q13351
Protein name: Krueppel-like factor 1